SynGO synapse annotation of LRRTM3
Organism: Homo sapiens
Type: Gene Ontology causal activity model
Rationale: Fig. 1f,g,h,i LRRTM3 has a excitatory synapse-promoting activity Literal "However, we found that the newly engineered L3S and L3L constructs displayed a strong ability comparable to that of LRRTM2 (L2) and LRRTM4 (L4S and L4L) to trigger presynaptic differentiation in cultured hippocampal neurons, suggesting that LRRTM3 also possesses potent synaptogenic activity (Figures 1F and 1G). Next, we examined whether LRRTM3 exhibits synapse-promoting activities by transfecting hippocampal neurons at 10 days in vitro (DIV10) with mVenus-fused L3L or L3S and immunostaining them at DIV14 for excitatory synaptic markers (VGLUT1 and Shank) and for inhibitory synaptic markers (GAD67 and gephyrin) (Figures 1H, 1I," Fig. 2, the knockdown of LRRTM3 with shRNA reduces excitatory, but not inhibitory, synapse numbers in DG granule neurons Literal: "To accomplish this, we transfected cultured DG neurons at DIV8 with vectors that express only EGFP (control) or coexpress EGFP with shRNAs against Lrrtm3 (L3 KD) or Lrrtm4 (L4 KD). We then immunostained the transfected neurons for VGLUT1 or GAD67 at DIV14 and quantified the density of excitatory and inhibitory synapses on dendrites of the transfected neurons (Figures 2A-2D). We found that the synapse loss induced by L3 or L4 KD was specific for excitatory synapses and not for inhibitory synapses (Figures 2A-2D). Strikingly, double KD of LRRTM3 and LRRTM4 (L3/L4 DKD) did not further decrease the excitatory synapse numbers than KD of either protein alone, suggesting that both LRRTM3 and LRRTM4 may share common pathways in maintenance of excitatory synapse structure at DG neurons (Figures 2A-2D)." Fig. 4e,f, in lrrtm3-KO mice the development of excitatory, but not inhibitory synapses is mpaired in the DG Literal "A quantitative immunofluorescence analysis revealed a significant decrease in the intensity of VGLUT1 puncta in DG molecular layers (MML), but not in the CA1 stratum oriens (oriens), a phenotype similar to that observed in Lrrtm4-KO mice (Figures 4E and 4F; Siddiqui et al., 2013). In contrast, the intensity of GAD67 puncta was unchanged in both DG MML and CA1 oriens (Figures 4E and 4F). We next analyzed dendritic spine density in Golgi-stained brain sections." Fig. 5, lrrtm3-KO mice have reduced excitatory synapse density in the DG, but not the CA1 Region of the Hippocampus Literal: "Moreover, electron microscopy analyses showed that the number of dendritic spines (i.e., asymmetric/excitatory synapses) in the DG middle molecular layer (MLL) was modestly, but significantly, decreased at P14 and P42 in Lrrtm3-KO mice (Figures 5A-5C, S5A, and S5B). This reduction in excitatory synapse density at the ultrastructural level was not observed in the CA1 pyramidal neurons of Lrrtm3-KO mice (Figures 5A-5C). In contrast, the number of GABA-positive presynaptic boutons (i.e., symmetric/inhibitory synapse) in the DG was not reduced in Lrrtm3-KO mice (Figures 5D-5F). The thickness and length of excitatory PSD- or GABA-positive boutons were unchanged by ablation of LRRTM3 protein (Figures 5D-5F). Collectively, these results demonstrate that the loss of LRRTM3 protein decreases the number of excitatory synapses in vivo without altering their gross ultrastructure." Fig. 6, the lrrtm3-KO Mice shows Impaired excitatory synaptic transmission in DG granule neurons Literal "To determine whether excitatory synaptic function is changed as a result of genetic perturbation of LRRTM3, we performed whole-cell recordings from DG granule cells in hippocampal slices from WT and Lrrtm3-KO mice (Figure 6). We found that the amplitude of miniature excitatory postsynaptic currents (mEPSCs) was markedly reduced in LRRTM3-deficient neurons (Figures 6A-6C). The amplitude of spontaneous excitatory events (sEPSCs) was reduced to the same extent in Lrrtm3-KO neurons (Figures 6D and 6E). Strikingly, the frequency of mEPSCs was significantly increased in neurons from Lrrtm3-KO mice compared with those from WT mice, whereas the frequency of sEPSCs was not altered (Figures 6A-6E). No changes were observed in the frequency or amplitude of miniature inhibitory postsynaptic currents (mIPSCs) (Figures 6D and 6F).". Experimental description: The function of LRRTM3 in excitatory synapse formation was done in LRRTM3 KO mice. Hovever synapse-promoting activities of LRRTM3 was done in rat hippocampal neurons. Literal from Supplemetary M&M "Cultured hippocampal neurons were prepared from E18 rat brains, as described previously" "Lrrtm3 Knockout Mice. Lrrtm3-KO mice have been generated previously" 8/6/2017 Pim - species of the over-expressed LRRTM3 is **human**. Literal Suppl,M&M: "pGW1-LRRTM3[Long]-mVenus encodes full-length human LRRTM3 fused to mVenus ... Full-length LRRTM3 (LRRTM3[Long] and LRRTM3[Short]) and LRRTM4 (LRRTM4[Long] and LRRTM4[Short]), excluding the corresponding signal peptide sequences, were PCR-amplified,..." - shRNA KD experiments essay LRRTM3 function in rat neurons --> rat species of the protein. - Data in Fig.1 on presynapse assebly I chose *human* species based on the over-expression construct used in this figure.
Gene products: LRRTM3

Annotated activities:
1. activity of LRRTM3 [RNAi, cell fractionation, cell-based assay, confocal microscopy, electron microscopy, electrophysiology assay, knockout, over expression analysis: PMID 26776509]
   part of: regulation of presynapse assembly (occurs in glutamatergic synapse (part of brain)) [PMID 26776509]
2. activity of LRRTM3 [RNAi, cell fractionation, cell-based assay, confocal microscopy, electron microscopy, electrophysiology assay, knockout, over expression analysis: PMID 26776509]
   part of: regulation of presynapse assembly (occurs in glutamatergic synapse (part of hippocampal formation)) [PMID 26776509]